Organisms with evidence: Saccharomyces cerevisiae, Corynebacterium glutamicum ATCC 13032, Escherichia coli str. K-12 substr. MG1655, Bacillus subtilis, Pseudomonas aeruginosa, Homo sapiens, Bacillus subtilis subsp. subtilis str. 168, Saccharomyces cerevisiae S288C, Arabidopsis thaliana, Sulfolobus acidocaldarius, Halobacterium salinarum, Mycoplasmoides pneumoniae M129, Solanum lycopersicum, Agrobacterium tumefaciens, Lathyrus oleraceus, Avena sativa, Brassica juncea, Campylobacter jejuni subsp. jejuni 81116, Thermococcus kodakarensis KOD1, Datura stramonium, Capsicum annuum, Pseudoselenomonas ruminantium, Aliivibrio salmonicida LFI1238, Streptomyces coelicolor A3(2), Streptomyces pilosus
Source: MetaCyc
The source copy stores no step order; order and directions below are inferred from shared metabolites.

Reaction steps:
1. L-glutamate + acetyl-CoA <=> H+ + N-acetyl-L-glutamate + coenzyme A (EC 2.3.1.1)
   enzyme: acetylglutamate synthase, gene not recorded
   enzyme: N-acetylglutamate synthase, gene not recorded (protein ArgJ)
   enzyme: L-glutamate N-acetyltransferase [Saccharomyces cerevisiae], encoded by ARG7 (YMR062C); located in mitochondrial lumen, mitochondrion
   enzyme: L-glutamate N-acetyltransferase [Corynebacterium glutamicum], encoded by cg3035 (Q8NM40)
   enzyme: N-acetylglutamate synthase [Escherichia coli], encoded by argA (b2818); inhibited by Cd2+, Cu2+, O-[L-norvalyl-5]-isourea, L-arginine, L-indospicine, Zn2+, L-citrulline, Hg2+; located in cytosol
   enzyme: N-acetylglutamate synthase [Bacillus subtilis], encoded by argJ; located in cytosol
   enzyme: N-acetylglutamate synthase [Saccharomyces cerevisiae], encoded by ARG2
2. N-acetyl-L-glutamate + ATP <=> N-acetylglutamyl-phosphate + ADP (EC 2.7.2.8)
   enzyme: acetylglutamate kinase, gene not recorded
   enzyme: acetylglutamate kinase, gene not recorded (protein ArgB); inhibited by L-arginine
   enzyme: acetylglutamate kinase [Escherichia coli], encoded by argB (b3959); cofactors: Mg2+; located in cytosol
   enzyme: acetylglutamate kinase [Bacillus subtilis], encoded by argB
   enzyme: acetylglutamate kinase [Saccharomyces cerevisiae], encoded by ARG5,6
3. H+ + N-acetylglutamyl-phosphate + NADPH <=> N-acetyl-L-glutamate 5-semialdehyde + NADP+ + phosphate (EC 1.2.1.38)
   enzyme: N-acetylglutamylphosphate reductase, gene not recorded
   enzyme: N-acetyl-γ-glutamyl-phosphate reductase, gene not recorded
   enzyme: N-acetylglutamylphosphate reductase [Escherichia coli], encoded by argC (b3958); inhibited by Ni2+, Mn2+, Zn2+, Fe2+, Cu2+, a sulfhydryl reagent; located in cytosol
   enzyme: N-acetylglutamylphosphate reductase [Bacillus subtilis], encoded by argC
   enzyme: N-acetylglutamylphosphate reductase [Saccharomyces cerevisiae], encoded by ARG5,6
4. L-glutamate + N-acetyl-L-glutamate 5-semialdehyde <=> N-acetyl-L-ornithine + 2-oxoglutarate (EC 2.6.1.11)
   enzyme: acetylornithine aminotransferase, gene not recorded; cofactors: pyridoxal 5'-phosphate
   enzyme: N-acetylornithine aminotransferase [Escherichia coli], encoded by gabT (b2662), astC (b1748); cofactors: pyridoxal 5'-phosphate; located in cytosol
   enzyme: acetylornithine aminotransferase, gene not recorded
   enzyme: N-acetylornithine aminotransferase [Escherichia coli], encoded by argD (b3359); cofactors: pyridoxal 5'-phosphate; inhibited by Cu2+, Fe2+, a sulfhydryl reagent; located in cytosol
   enzyme: acetylornithine transaminase [Pseudomonas aeruginosa], encoded by aruC (PA0895)
   enzyme: N-acetylornithine aminotransferase [Bacillus subtilis], encoded by argD
   enzyme: N-acetylornithine aminotransferase [Saccharomyces cerevisiae], encoded by ARG8
5. N-acetyl-L-ornithine + H2O => L-ornithine + acetate (EC 3.5.1.16)
   enzyme: acetylornithine deacetylase [Escherichia coli], encoded by argE (b3957); cofactors: Zn2+; activated by glutathione, phosphate, Co2+; inhibited by acetate (competitive), L-ornithine (competitive), sodium fluoride (uncompetitive), a sulfhydryl reagent, N-α-acetyl-DL-norvaline, EDTA, Ni2+, Zn2+, Cd2+, Cu2+; located in cytosol
   enzyme: N-acetylornithinase, gene not recorded
   enzyme: acetylornithine deacetylase [Bacillus subtilis], encoded by argE
6. 2 ATP + L-glutamine + hydrogencarbonate + H2O => L-glutamate + carbamoyl phosphate + 2 ADP + phosphate + 2 H+ (EC 6.3.5.5)
   enzyme: carbamoyl-phosphate synthetase, gene not recorded (protein carbamoyl-phosphate synthetase A large subunit + carbamoyl-phosphate synthetase A small subunit); cofactors: Mg2+; activated by K+; inhibited by tetraethylammonium, triethanolamine, Li+, tris, L-arginine, tetramethylammonium
   enzyme: glutamine-dependent carbamoyl-phosphate synthase [Homo sapiens], encoded by CAD (P27708); located in cytoplasm
   enzyme: carbamoyl-phosphate synthase (glutamine-hydrolysing) [Bacillus subtilis], encoded by pyrAA (BSU15510) + pyrAB (BSU15520)
   enzyme: carbamoyl phosphate synthase [Saccharomyces cerevisiae], encoded by URA2 (YJL130C); inhibited by UTP (allosteric); located in cytosol
   enzyme: carbamoyl phosphate synthetase [Escherichia coli], encoded by carB (b0033) + carA (b0032); cofactors: Mg2+; activated by L-ornithine (allosteric), IMP (allosteric), ammonium (allosteric), K+; inhibited by UMP (allosteric), acivicin, cyanate (competitive), 6-diazo-5-oxo-L-norleucine, L-2-amino-4-oxo-5-chloropentanoate, L-azaserine; located in cytosol
   enzyme: carbamoyl-phosphate synthetase [Saccharomyces cerevisiae], encoded by CPA1 (YOR303W) + CPA2 (YJR109C)
   enzyme: carbamoyl phosphate synthetase [Bacillus subtilis], encoded by carB, carA
7. L-ornithine + carbamoyl phosphate <=> H+ + L-citrulline + phosphate (EC 2.1.3.3)
   enzyme: ornithine carbamoyltransferase [Arabidopsis thaliana], encoded by OTC (At1g75330)
   enzyme: ornithine carbamoyltransferase [Homo sapiens], encoded by OTC (P00480); activated by 2-mercaptoethanol; inhibited by Zn2+, L-norvaline (competitive), L-dithiothreitol; located in cytoplasm, mitochondrial lumen, mitochondrion
   enzyme: L-ornithine carbamoyltransferase [Sulfolobus acidocaldarius], encoded by argF (Saci_1408)
   enzyme: ornithine carbamoyltransferase, catabolic [Halobacterium salinarum], encoded by arcB (VNG_6315G); activated by L-arginine; inhibited by GTP, phosphate, AMP, ADP, ATP, CTP, UTP; located in cytosol
   enzyme: ornithine carbamoyltransferase, gene not recorded
   enzyme: ornithine carbamoyltransferase [Escherichia coli], encoded by argI (b4254); inhibited by L-norvaline, a sulfhydryl reagent, Zn2+ (competitive), phosphate, N-δ-(phosphonoacetyl)-L-ornithine; located in cytosol
   enzyme: ornithine carbamoyltransferase, catabolic [Mycoplasma pneumoniae], encoded by arcB (MPN_306); located in cytosol
   enzyme: ornithine carbamoyltransferase [Escherichia coli], encoded by argF (b0273); inhibited by N-δ-(phosphonoacetyl)-L-ornithine, a sulfhydryl reagent, Zn2+ (competitive); located in cytosol
   enzyme: ornithine carbamoyltransferase [Saccharomyces cerevisiae], encoded by ARG3 (YJL088W)
   enzyme: ornithine carbamoyltransferase, catabolic [Bacillus subtilis], encoded by argF; located in cytosol
   follows step 5
8. L-aspartate + L-citrulline + ATP => H+ + L-arginino-succinate + diphosphate + AMP (EC 6.3.4.5)
   enzyme: arginosuccinate synthetase, gene not recorded
   enzyme: argininosuccinate synthase [Homo sapiens], encoded by ASS1 (P00966); activated by Mg2+ (allosteric); located in cytoplasm
   enzyme: argininosuccinate synthase, gene not recorded (protein ArgG)
   enzyme: arginosuccinate synthetase [Bacillus subtilis], encoded by argG
   enzyme: arginosuccinate synthetase [Saccharomyces cerevisiae], encoded by ARG1
9. L-arginino-succinate <=> L-arginine + fumarate (EC 4.3.2.1)
   enzyme: argininosuccinase, gene not recorded
   enzyme: argininosuccinate lyase [Homo sapiens], encoded by ASL (P04424); located in cytoplasm
   enzyme: argininosuccinate lyase [Escherichia coli], encoded by argH (b3960); activated by Ni2+, Co2+; inhibited by a sulfhydryl reagent, Zn2+; located in cytosol
   enzyme: argininosuccinate lyase, gene not recorded
   enzyme: argininosuccinate lyase [Bacillus subtilis], encoded by argH
   enzyme: argininosuccinate lyase [Saccharomyces cerevisiae], encoded by ARG4
10. H2O + agmatine => urea + putrescine (EC 3.5.3.11)
   enzyme: agmatinase [Bacillus subtilis], encoded by speB (BSU37490); cofactors: Mn2+
   enzyme: agmatinase [Homo sapiens], encoded by AGMAT (Q9BSE5); located in mitochondrion
   enzyme: agmatinase [Escherichia coli], encoded by speB (b2937); cofactors: Mn2+; inhibited by EDTA, EGTA, L-arginine (competitive), L-ornithine (noncompetitive); located in cytosol
   follows step 12
11. urea + L-ornithine <=> H2O + L-arginine (EC 3.5.3.1)
   enzyme: arginase [Solanum lycopersicum], encoded by ARG2 (Q5UNS1), ARG1 (Q5UNS2)
   enzyme: arginase, gene not recorded; cofactors: Mn2+; inhibited by L-ornithine (competitive)
   enzyme: arginase [Saccharomyces cerevisiae], encoded by CAR1 (YPL111W); cofactors: Zn2+, Mn2+
   enzyme: arginase [Homo sapiens], encoded by ARG2 (P78540); cofactors: Mn2+; inhibited by L-citrulline (noncompetitive), L-norvaline (noncompetitive), L-valine (noncompetitive), L-isoleucine (noncompetitive), L-proline (noncompetitive), L-leucine (competitive), boric acid (noncompetitive); located in mitochondrion
   enzyme: arginase [Agrobacterium tumefaciens], encoded by arcA (Atu6018); activated by Mn2+ (allosteric), L-arginine; inhibited by L-ornithine (competitive), agmatine, putrescine
   enzyme: arginase [Homo sapiens], encoded by ARG1 (P05089); activated by L-ornithine (allosteric), Mn2+ (allosteric); inhibited by L-lysine (competitive), D-octopine (noncompetitive), L-canavanine (noncompetitive), L-arginino-succinate (noncompetitive), L-homoarginine (competitive); located in cytoplasm
   enzyme: arginase [Arabidopsis thaliana], encoded by arginase (At4g08900)
   enzyme: arginase [Bacillus subtilis], encoded by rocF
   follows step 5
12. L-arginine + H+ => agmatine + CO2 (EC 4.1.1.19)
   enzyme: arginine decarboxylase [Pisum sativum], encoded by ADC (Q43075)
   enzyme: arginine decarboxylase [Pseudomonas aeruginosa], encoded by speA (PA4839)
   enzyme: arginine decarboxylase [Avena sativa], encoded by SPE1 (P22220)
   enzyme: arginine decarboxylase [Brassica juncea], encoded by MADC3 (Q9M617), MADC2 (Q9M618)
   enzyme: arginine decarboxylase, gene not recorded; cofactors: pyridoxal 5'-phosphate
   enzyme: arginine decarboxylase, degradative [Escherichia coli], encoded by adiA (b4117); cofactors: pyridoxal 5'-phosphate; inhibited by spermidine (competitive), a guanido compound (competitive), L-ornithine (competitive), L-lysine (competitive), a ureido compound (competitive); located in cytosol
   enzyme: arginine decarboxylase [Solanum lycopersicum], encoded by ADC (P49726)
   enzyme: pyruvoyl-dependent arginine decarboxylase, gene not recorded (protein arginine decarboxylase proenzyme cleavage product α subunit + arginine decarboxylase proenzyme cleavage product β subunit)
   enzyme: arginine decarboxylase, biosynthetic [Escherichia coli], encoded by speA (b2938); cofactors: pyridoxal 5'-phosphate, Mg2+; inhibited by α-difluoromethylarginine, (E)-α-monofluoromethyldehydroarginine, spermidine, α-monofluoromethylarginine, α-ethynylagmatine, α-monofluoromethylagmatine, α-allenylagmatine, putrescine (competitive); located in periplasm (sensu Gram-negative Bacteria)
   enzyme: arginine decarboxylase [Campylobacter jejuni], encoded by speA (A5KI48); cofactors: pyridoxal 5'-phosphate
   enzyme: arginine decarboxylase [Homo sapiens], encoded by ADC (Q96A70)
   enzyme: arginine decarboxylase [Bacillus subtilis], encoded by speA; located in cytosol
   enzyme: arginine decarboxylase [Thermococcus kodakarensis], encoded by pdaD
   follows step 9
13. L-ornithine + H+ => putrescine + CO2 (EC 4.1.1.17)
   enzyme: ornithine decarboxylase [Homo sapiens], encoded by ODC1 (P11926); cofactors: pyridoxal 5'-phosphate
   enzyme: ornithine decarboxylase [Datura stramonium], encoded by ODC (P50134)
   enzyme: ornithine decarboxylase [Saccharomyces cerevisiae], encoded by SPE1 (YKL184W)
   enzyme: ornithine decarboxylase [Escherichia coli], encoded by speF (b0693); cofactors: pyridoxal 5'-phosphate; activated by ppGpp, GDP, pppGpp, GTP; located in cytosol
   enzyme: ornithine decarboxylase [Capsicum annuum], encoded by ODC (Q8S3N2)
   enzyme: ornithine decarboxylase [Solanum lycopersicum], encoded by odc (O22616)
   enzyme: ornithine decarboxylase, gene not recorded (protein ornithine decarboxylase subunit); inhibited by difluoromethylornithine (irreversible)
   enzyme: ornithine decarboxylase [Escherichia coli], encoded by speC (b2965); cofactors: pyridoxal 5'-phosphate; activated by GTP; inhibited by L-threonine 3-O-phosphate (noncompetitive), ppGpp, antizyme (noncompetitive), monofluoromethylputrescine, monofluoromethylornithine, putrescine (competitive), O-phospho-L-serine (noncompetitive), spermidine (competitive), O-phospho-L-tyrosine (noncompetitive); located in cytosol
   enzyme: ornithine decarboxylase [Pseudomonas aeruginosa], encoded by speC
   follows step 5
14. S-adenosyl-L-methionine + H+ => S-adenosyl 3-(methylsulfanyl)propylamine + CO2 (EC 4.1.1.50)
   enzyme: adenosylmethionine decarboxylase [Bacillus subtilis], encoded by speH (BSU29010)
   enzyme: S-adenosylmethionine decarboxylase, gene not recorded (protein α cleavage product of SpeD + β cleavage product of SpeD); cofactors: pyruvate, Mg2+; activated by Fe3+, Al3+, Li+, Co2+, Fe2+, Ca2+, Mn2+; inhibited by 5'-(dimethylsulfonio)-5'-deoxyadenosine (competitive), Zn2+, 9-[6(RS)-8-diamino-5,6,7,8-tetradeoxy-β-D-ribo-octofuranosyl]-9H-purin-6-amine, cyanoborohydride, methylglyoxalbis(guanylhydrazone) (competitive), 9-[6(RS)-C-carboxamido-5,6,7-trideoxy-β-D-ribo-octofuranosyl]-9H-purin-6-amine, 9-[6(S),9-diamino-5,6,7,8,9-pentadeoxy-β-D-ribo-nonafuranosyl]-9H-purin-6-amine, 5'-[(3-aminopropyl)methylamino]-5'-deoxyadenosine, spermidine, 5'-[(3-aminopropyl)-amino]-5'-deoxyadenosine, borohydride, ethylglyoxalbis(guanylhydrazone) (competitive), 5'-(aminoiminomethyl)amino-5'-deoxyadenosine, S-adenosyl 3-(methylsulfanyl)propylamine (competitive), phenylhydrazine
   enzyme: S-adenosylmethionine decarboxylase, gene not recorded
   enzyme: S-adenosylmethionine decarboxylase, gene not recorded (protein S-adenosylmethionine decarboxylase, β chain + S-adenosylmethionine decarboxylase, α chain); activated by putrescine; inhibited by S-adenosyl 3-(methylsulfanyl)propylamine (competitive), methylglyoxalbis(guanylhydrazone), semicarbazide, brocresine
   enzyme: S-adenosylmethionine decarboxylase [Bacillus subtilis], encoded by speD
   enzyme: S-adenosylmethionine decarboxylase [Homo sapiens], encoded by AMD1
   enzyme: S-adenosylmethionine decarboxylase [Saccharomyces cerevisiae], encoded by SPE2
   enzyme: S-adenosylmethionine decarboxylase [Escherichia coli], encoded by speD
15. putrescine + S-adenosyl 3-(methylsulfanyl)propylamine <=> H+ + spermidine + S-methyl-5'-thioadenosine (EC 2.5.1.16)
   enzyme: spermidine synthase [Homo sapiens], encoded by SRM (P19623)
   enzyme: spermidine synthase [Escherichia coli], encoded by speE (b0121); inhibited by spermidine, p-hydroxymercuribenzoate, S-adenosyl-1,8-diamino-3-thiooctane, N-ethylmaleimide, dicyclohexylamine; located in cytosol
   enzyme: spermidine synthase [Saccharomyces cerevisiae], encoded by SPE3 (YPR069C)
   enzyme: spermidine synthase, gene not recorded
   enzyme: spermidine synthase [Bacillus subtilis], encoded by speE
   follows step 10, 13
16. L-lysine + H+ => cadaverine + CO2 (EC 4.1.1.18)
   enzyme: L-lysine decarboxylase, gene not recorded; cofactors: pyridoxal 5'-phosphate; activated by Fe2+
   enzyme: L-lysine decarboxylase [Selenomonas ruminantium], encoded by ldc (O50657); inhibited by DL -α-difluoromethyllysine (competitive), difluoromethylornithine (competitive)
   enzyme: lysine decarboxylase [Escherichia coli], encoded by ldcC (b0186); cofactors: pyridoxal 5'-phosphate; inhibited by pppGpp, ppGpp, putrescine, spermidine; located in cytosol
   enzyme: L-lysine decarboxylase [Aliivibrio salmonicida], encoded by bibA (B6EP92)
   enzyme: L-lysine decarboxylase, gene not recorded
   enzyme: L-lysine decarboxylase [Streptomyces coelicolor], encoded by desA (Q9L072); cofactors: pyridoxal 5'-phosphate
   enzyme: L-lysine decarboxylase, gene not recorded; cofactors: pyridoxal 5'-phosphate
   enzyme: lysine decarboxylase [Escherichia coli], encoded by cadA (b4131); cofactors: pyridoxal 5'-phosphate; inhibited by ppGpp, 6-aminohexanoate (competitive); located in cytosol
   enzyme: lysine decarboxylase [Streptomyces pilosus], encoded by desA
17. cadaverine + S-adenosyl 3-(methylsulfanyl)propylamine => H+ + aminopropylcadaverine + S-methyl-5'-thioadenosine (EC 2.5.1.-)
   enzyme: aminopropylcadaverine synthase [Escherichia coli], encoded by speE (b0121); located in cytosol
   follows step 14

Genes (63): ARG7, cg3035, argA, argJ, ARG2, argB, ARG5,6, argC, gabT, astC, argD, aruC, ARG8, argE, CAD, pyrAA, pyrAB, URA2, carB, carA, CPA1, CPA2, OTC, argF, arcB, argI, ARG3, ASS1, argG, ARG1, ASL, argH, ARG4, speB, AGMAT, CAR1, arcA, arginase, rocF, ADC, speA, SPE1, MADC3, adiA, MADC2, pdaD, ODC1, ODC, speF, odc, speC, speH, speD, AMD1, SPE2, SRM, speE, SPE3, ldc, ldcC, bibA, desA, cadA

The pathway described above is: superpathway of arginine and polyamine biosynthesis

Identifier: ARG+POLYAMINE-SYN
Pathway class: Amide, Amidine, Amine, and Polyamine Biosynthesis
Sub-pathways: superpathway of polyamine biosynthesis I; L-arginine biosynthesis I (via L-ornithine)
Expected taxonomic range: Bacteria
Key reactions: aminopropylcadaverine synthase; aminopropylcadaverine synthase; acetylornithine deacetylase; acetylornithine deacetylase; acetylornithine deacetylase
